Reaction: NADP+ + Lactaldehyde <-> H+ + NADPH + Methylglyoxal (SABIO-RK)

Aspergillus niger: methylglyoxal reductase (NADPH-dependent) (EC 1.1.1.283). Source: Metabolism of 2-oxoaldehyde in mold. Purification and characterization of two methylglyoxal reductases from Aspergillus niger (PMID 3276516).
  - Methylglyoxal + NADPH + H+ => NADP+ + Lactaldehyde; rate law Michaelis-Menten; pH 7.5, 25 °C; concentration(Methylglyoxal) 0 to 0.01 M, Km(Methylglyoxal) 0.0154 M, concentration(NADPH) 0.00012 M
  - H+ + Methylglyoxal + NADPH => Lactaldehyde + NADP+; pH 7.5, 25 °C; concentration(Methylglyoxal) 0.01 M, Km(NADPH) 5.3e-05 M, concentration(NADPH) 0 to 0.00012 M
  - Methylglyoxal + H+ + NADPH => Lactaldehyde + NADP+; pH 7.5, 25 °C; concentration(NADPH) 0 to 0.00012 M, Km(NADPH) 6.8e-06 M, Km(Methylglyoxal) 0.00143 M, concentration(Methylglyoxal) 0 to 0.01 M
  - NADPH + Methylglyoxal + H+ => NADP+ + Lactaldehyde; rate law Competitive product inhibition; pH 7.5, 25 °C; Ki(NADP+) 0.00049 M, concentration(NADPH) 0 to 0.0001 M, concentration(Methylglyoxal) 0.01 M, concentration(NADP+) 0 to 0.002 M
  - H+ + Methylglyoxal + NADPH => Lactaldehyde + NADP+; rate law Mixed product inhibition; pH 7.5, 25 °C; concentration(NADP+) 0 to 0.0005 M, Ki(NADP+) 4.5e-05 M, concentration(NADPH) 0 to 0.00016 M, concentration(Methylglyoxal) 0.01 M
  - NADPH + Methylglyoxal + H+ => Lactaldehyde + NADP+; inhibited by Mn2+
Homo sapiens: alcohol dehydrogenase (NADP+) (EC 1.1.1.2), AKR1A1 (P14550). Source: Purification and properties of NADPH-dependent aldehyde reductase from human liver (PMID 16919).
  - H+ + Methylglyoxal + NADPH => Lactaldehyde + NADP+; tissue liver; rate law Michaelis-Menten; pH 7, 25 °C; concentration(NADPH) 0.0001 M, kcat 7.3 s^-1, Km(Methylglyoxal) 0.0013 M
Rattus norvegicus: alcohol dehydrogenase (NADP+) (EC 1.1.1.2), Akr1a1 (P51635). Source: Enzymes in pancreatic islets that use NADP(H) as a cofactor including evidence for a plasma membrane aldehyde reductase (PMID 11716357).
  - H+ + NADPH + Methylglyoxal => Lactaldehyde + NADP+; tissue pancreatic islet; rate law Michaelis-Menten; pH 7.1, 37 °C; Km(Methylglyoxal) 0.0012 M, concentration(Methylglyoxal) 1e-05 to 0.007 M, concentration(NADPH) 0.00015 M
Rattus norvegicus: aldehyde reductase (EC 1.1.1.21), Akr1b1 (P07943). Source: Enzymes in pancreatic islets that use NADP(H) as a cofactor including evidence for a plasma membrane aldehyde reductase (PMID 11716357).
  - H+ + Methylglyoxal + NADPH => NADP+ + Lactaldehyde; tissue pancreatic islet; rate law Michaelis-Menten; pH 7.1, 37 °C; concentration(Methylglyoxal) 1e-05 to 0.007 M, concentration(NADPH) 0.00015 M, Km(Methylglyoxal) 8e-06 M
Trichoderma reesei: glycerol 2-dehydrogenase (NADP+) (EC 1.1.1.156), gld2 (Q0GYU4). Source: Enzymes for the NADPH-dependent reduction of dihydroxyacetone and D-glyceraldehyde and L-glyceraldehyde in the mould Hypocrea jecorina (PMID 16930134).
  - NADPH + Methylglyoxal + H+ => NADP+ + Lactaldehyde; recombinant; pH 7, 30 °C; Km(Methylglyoxal) 37.5 M, kcat 120 s^-1, Vmax 0.0033 mol s^-1 g^-1, concentration(NADPH) 0.0004 M
Trichoderma reesei: glycerol dehydrogenase (NADP+) (EC 1.1.1.72), gld1 (Q0GYU5). Source: Enzymes for the NADPH-dependent reduction of dihydroxyacetone and D-glyceraldehyde and L-glyceraldehyde in the mould Hypocrea jecorina (PMID 16930134).
  - H+ + Methylglyoxal + NADPH => Lactaldehyde + NADP+; recombinant; pH 7, 30 °C; Vmax 0.00041 mol s^-1 g^-1, concentration(NADPH) 0.0004 M, Vmax/Km(Methylglyoxal) 3.6e+06 M^-1 s^-1, Km(Methylglyoxal) 0.0004 M, kcat 15 s^-1